Curated chemical-gene interactions, Comparative Toxicogenomics Database
Organism: Rattus norvegicus

Effects on cell and tissue processes:
- the compound affects L-glutamate import, in Astrocytes, Cells, Cultured (PMID 21748807)
- [the compound affects L-glutamate import] which results in decreased import of Glutamic Acid, in Astrocytes, Cells, Cultured (PMID 21748807)

Compound: pyrrolidine-2,4-dicarboxylic acid (MeSH C083486)
